Complex: Replication restart pre-primosome complex, priAB variant
Organism: Escherichia coli K-12
Complex Portal accession: CPX-1951

Required for the restart of replication at sites of premature termination of DNA replication which leaves collapsed/abandoned replication forks that would otherwise create double-strand DNA breaks (DSBs) on the next round of replication. Serves to reload the replicative helicase dnaB on sites far removed from the origin of replication in a DNA structure-dependent manner.The PriA-PriB variant appears to be the dominant restart mechanism in E.coli, with priA binding single-stranded, double-stranded and forked DNA with high affinity. PriB appears to be important for restart following DNA recombination. On binding, priA undergoes a conformational change, exposing the priB binding site. The priA:priB:DNA ternary interaction stabilizes priA on the DNA and enhances its helicase activity, facilitating unwinding of the nascent lagging strand if one is present. dnaT is recruited to the priA:priB:DNA ternary complex which leads to release of ssDNA by priB. The dnaB-dnaC complex (CPX-1934) is recruited to the primosome, possibly through direct contacts with dnaT and the dnaB is loaded from dnaB-dnaC onto ssDNA on the lagging strand template.

Properties: priB binds the priA helicase domain via a shallow pocket at the priB dimer interface near the L23 loops and contacting ssDNA along the L45 loops of priB’s OB folds. dnaT binds priB through contacts in a shallow pocket at the priB dimer interface near the L23 loops and through contacts with residues bound by ssDNA.

Gene Ontology: ATPase activity (GO:0016887); DNA binding (GO:0003677); DNA helicase activity (GO:0003678); replication fork processing (GO:0031297); ATP binding (GO:0005524); DnaB-DnaC-DnaT-PriA-PriB complex (GO:1990158); DNA replication (GO:0006260)

Components:
priB (Replication restart protein PriB, UniProt P07013)
dnaT (Replication restart protein DnaT, UniProt P0A8J2)
dnaB (Replicative DNA helicase DnaB, UniProt P0ACB0), 6 copies
dnaC (Replicative helicase loader DnaC, UniProt P0AEF0), 6 copies
priA (Replication restart protein PriA, UniProt P17888)

EC: 3.6.4.12, 2.7.7
Rhea reactions: RHEA:13065
Evidence: biological system reconstruction evidence based on inference from background scientific knowledge used in manual assertion (ECO:0005547)
References: PMID 29202195, PMID 28320884